DIP (cpd23613) in ModelSEED biochemistry

formula C12H22O14P, charge -1, mass 422.0; SMILES O=P([O-])(O[C@@H]1[C@H](O)[C@H](O)[C@@H](O)[C@H](O)[C@H]1O)O[C@@H]1[C@@H](O)[C@H](O)[C@@H](O)[C@H](O)[C@@H]1O; InChIKey FIIUDBCIQWHEHT-VOEMVRBLSA-M

Synonyms: bis(myo-inositol)-1,3'-phosphate; L,L-di-myo-inositol 1,3'-phosphate; bis(1L-myo-inositol) 1,3'-phosphate; bis(myo-inositol) 1,3'-phosphate; di-myo-inositol phosphate

MetaCyc CPD-12857; ChEBI 142886

Formed in:
- H2O + Bis(1L-myo-inositol)-3,1'-phosphate 1-phosphate => Phosphate + DIP (rxn22209)
Consumed in:
- 2 GDP-mannose + DIP <=> 2 GDP + 2 H+ + 2-O-(beta-D-mannosyl-(1->2)-beta-D-mannosyl)-bis(myo-inositol) 1,3'-phosphate (rxn54606)
- GDP-mannose + DIP <=> GDP + H+ + 2-O-(beta-D-mannosyl)-bis(myo-inositol) 1,3'-phosphate (rxn54607)